L-methionine biosynthesis via salvage pathway in Azotobacter vinelandii (strain DJ / ATCC BAA-1303)

Class: Amino-acid biosynthesis

Sub-pathway: L-methionine from S-methyl-5-thio-alpha-D-ribose 1-phosphate
Step 1 of 6: Methylthioribose-1-phosphate isomerase, gene mtnA (Avin_15800), UniProt C1DRQ7, EC 5.3.1.23
  5-(methylsulfanyl)-alpha-D-ribose 1-phosphate = 5-(methylsulfanyl)-D-ribulose 1-phosphate [RHEA:19989]
  Function: Catalyzes the interconversion of methylthioribose-1-phosphate (MTR-1-P) into methylthioribulose-1-phosphate (MTRu-1-P).
  Evidence for the pathway: by sequence model
Step 2 of 6: Methylthioribulose-1-phosphate dehydratase, gene mtnB (Avin_23780), UniProt C1DHH0, EC 4.2.1.109
  5-(methylsulfanyl)-D-ribulose 1-phosphate = 5-methylsulfanyl-2,3-dioxopentyl phosphate + H2O [RHEA:15549]
  Cofactors: Zn(2+)
  Function: Catalyzes the dehydration of methylthioribulose-1-phosphate (MTRu-1-P) into 2,3-diketo-5-methylthiopentyl-1-phosphate (DK-MTP-1-P).
  Evidence for the pathway: by sequence model
Step 3 of 6: Enolase-phosphatase E1, gene mtnC (Avin_23800), UniProt C1DHH2, EC 3.1.3.77
  5-methylsulfanyl-2,3-dioxopentyl phosphate + H2O = 1,2-dihydroxy-5-(methylsulfanyl)pent-1-en-3-one + phosphate [RHEA:21700]
  Cofactors: Mg(2+)
  Evidence for the pathway: by sequence model
Step 4 of 6: Enolase-phosphatase E1, gene mtnC (Avin_23800), UniProt C1DHH2, EC 3.1.3.77
  5-methylsulfanyl-2,3-dioxopentyl phosphate + H2O = 1,2-dihydroxy-5-(methylsulfanyl)pent-1-en-3-one + phosphate [RHEA:21700]
  Cofactors: Mg(2+)
  Evidence for the pathway: by sequence model
